A KEGG ortholog group

Functional classification
  KEGG Orthology (KO) > Brite Hierarchies > Protein families: genetic information processing > Ubiquitin system
  Ubiquitin system > Ubiquitin ligases (E3) > Multi subunit Ring-finger type E3 > SCF complex > Target recognizing subunit (F-box)

Name of this ortholog: protein DIA2
KEGG ortholog K15068
Symbol: DIA2, POF3

Genes in model organisms
  Saccharomyces cerevisiae (budding yeast): DIA2

References
  Mimura S et al. SCF(Dia2) regulates DNA replication forks during S-phase in budding yeast. EMBO J 28:3693-705 (2009) doi:10.1038/emboj.2009.320
  Koepp DM et al. The F-box protein Dia2 regulates DNA replication. Mol Biol Cell 17:1540-8 (2006) doi:10.1091/mbc.E05-09-0884
